Respiration and C utilization in a plant cell
Recent Advances in Carbon and Nitrogen Metabolism in C3 Plants. Marouane Baslam, et al. Int J Mol Sci. 2021 Jan;22(1):318. PMC7795015, F3

Respiration and C utilization in a plant cell. AA: Amino acid; FAS: Fatty acid synthesis; GPT (Glucose phosphate transporter): OPPP: Oxidative pentose phosphate pathway; TCA: Tricarboxylic acid: XPT: Xylose phosphate transporter; XPT: Xylulose 5-phosphate/phosphate translocator; and Xyl-5-P: Xylulose 5-phosphate.

Text mining of the figure suggests these Homo sapiens genes: GPT, FAS
